PYGO2 protein (gene PYGO2, UniProt A7E348, BMDBP02408)

Organism: Bos taurus
Type: enzyme
General function: Translation, ribosomal structure and biogenesis

Associated metabolites
Zinc